L-lysine biosynthesis via DAP pathway in Janthinobacterium sp. (strain Marseille) (Minibacterium massiliensis)

Class: Amino-acid biosynthesis

Sub-pathway: (S)-tetrahydrodipicolinate from L-aspartate
Step 4 of 4: 4-hydroxy-tetrahydrodipicolinate reductase, gene dapB (mma_2892), UniProt A6T235, EC 1.17.1.8
  (S)-2,3,4,5-tetrahydrodipicolinate + NAD(+) + H2O = (2S,4S)-4-hydroxy-2,3,4,5-tetrahydrodipicolinate + NADH + H(+) [RHEA:35323]
  (S)-2,3,4,5-tetrahydrodipicolinate + NADP(+) + H2O = (2S,4S)-4-hydroxy-2,3,4,5-tetrahydrodipicolinate + NADPH + H(+) [RHEA:35331]
  Location: Cytoplasm
  Function: Catalyzes the conversion of 4-hydroxy-tetrahydrodipicolinate (HTPA) to tetrahydrodipicolinate.
  Evidence for the pathway: by sequence model

Sub-pathway: LL-2,6-diaminopimelate from (S)-tetrahydrodipicolinate (succinylase route)
Step 1 of 3: 2,3,4,5-tetrahydropyridine-2,6-dicarboxylate N-succinyltransferase, gene dapD (mma_2069), UniProt A6SZR2, EC 2.3.1.117
  (S)-2,3,4,5-tetrahydrodipicolinate + succinyl-CoA + H2O = (S)-2-succinylamino-6-oxoheptanedioate + CoA [RHEA:17325]
  Location: Cytoplasm
  Evidence for the pathway: by sequence model
Step 3 of 3: Succinyl-diaminopimelate desuccinylase, gene dapE (mma_2072), UniProt A6SZR5, EC 3.5.1.18
  N-succinyl-(2S,6S)-2,6-diaminopimelate + H2O = (2S,6S)-2,6-diaminopimelate + succinate [RHEA:22608]
  Cofactors: Zn(2+), Co(2+)
  Evidence for the pathway: by sequence model
